# FZD2+LRP5
Organism: Homo sapiens
Identifier: complex of O75197_Q14332

Regulation collected from pathway and interaction resources:
- WNT5A (Protein Wnt-5a) acts on FZD2+LRP5 [CellPhoneDB, ICELLNET; PMID 24032637, 35303793]
- WNT1 (Proto-oncogene Wnt-1) acts on FZD2+LRP5 [CellChatDB, CellPhoneDB, ICELLNET; PMID 28733458]
- WNT3 (Proto-oncogene Wnt-3) acts on FZD2+LRP5 [CellChatDB, CellPhoneDB, ICELLNET; PMID 28733458]
- WNT3A (Protein Wnt-3a) acts on FZD2+LRP5 [CellChatDB, CellPhoneDB, ICELLNET; PMID 28733458]
- WNT5B (Protein Wnt-5b) acts on FZD2+LRP5 [CellPhoneDB, ICELLNET; PMID 34017835]
- WNT7B (Protein Wnt-7b) acts on FZD2+LRP5 [CellChatDB, CellPhoneDB, ICELLNET; PMID 28733458]
- Signalling regulators without a cited paper, each inhibits FZD2+LRP5: APCDD1, RNF43, ZNRF3 [CellChatDB-cofactors]
- Signalling regulators without a cited paper, each activates FZD2+LRP5: BAMBI [CellChatDB-cofactors]
- Signalling regulators without a cited paper, each acts on FZD2+LRP5: WNT10A, WNT10B [CellChatDB]; WNT16, WNT2, WNT2B, WNT4, WNT6, WNT7A, WNT8A, WNT8B, WNT9A, WNT9B [CellChatDB, CellPhoneDB]

Intercellular roles and location: cell surface, cell surface ligand, extracellular, intracellular, plasma membrane, plasma membrane transmembrane, receptor, transmembrane